Microbial manipulation of receptor crosstalk in innate immunity
Microbial manipulation of receptor crosstalk in innate immunity. George Hajishengallis, et al. Nat Rev Immunol. ;11(3):187-200. PMC3077082, F4

Certain bacteria (such as Porphyromonas gingivalis, Mycobacterium tuberculosis and Bacillus anthracis) bind CD14 and induce Toll-like receptor-2 (TLR2)–TLR1 inside-out signalling for activating and binding complement receptor-3 (CR3), which leads to a relatively ‘safe’ uptake of these organisms by macrophages. The signalling pathway that activates the high-affinity state of CR3 is mediated by RAC1, phosphatidylinositol-3 kinase (PI3K) and cytohesin 1 (CYT1). Enterococcus faecalis and Bordetella pertussis stimulate their uptake by CR3 through an alternative inside-out signalling pathway. This mechanism is activated by the interaction of these bacteria with a receptor complex comprising the αvβ3 integrin and CD47, and is dependent on PI3K signalling. Similarly, CR3-mediated uptake of these bacteria inhibits their intracellular killing and promotes their persistence in the mammalian host.

Possible Homo sapiens genes, matched automatically to the figure's text: CD47, TLR2, TLR1, RAC1
Possible Mus musculus genes, matched automatically to the figure's text: Cd47, Tlr2, Tlr1, Rac1
